3,4-di-O-caffeoylquinic acid
organism not stated, Comparative Toxicogenomics Database, MeSH C478100

Effects on cell and tissue processes:
- 3,4-di-O-caffeoylquinic acid results in decreased alpha-glucosidase activity (PMID 25698248)
- 3,4-di-O-caffeoylquinic acid results in decreased detection of oxidative stress (PMID 25698248)
